Pathway figure: Simplified overview of the RA-associated inflammation-promoting factors
Paper: Innate Immunity Sensors Participating in Pathophysiology of Joint Diseases: A Brief Overview. Jiri Gallo, et al. J Long Term Eff Med Implants. ;24(4):297-317. PMC4369672, F2
Text mining of the figure suggests these Homo sapiens genes: DKK3, SFRP2, SFRP4, WNT5A, IL1B, WNT3A, 100187907, ROR2
Text mining of the figure suggests these Mus musculus genes: Dkk1, Rf, Dkk2, Sfrp2, Sfrp4, Wnt5a, Padis2, Padis4, Wnt3a, Ror2

Caption: Simplified overview of the RA-associated inflammation-promoting factors. Although the cause of rheumatoid arthritis (RA) is currently unknown, three factors, genetics, environment, and autoimmunity, play predominant role. It is currently accepted that autoimmune reaction is probably initiated at mucosal surfaces mostly of oral cavity, lungs, and gastrointestinal tract by not-well-described triggers involving environmental factors such as smoking and mucosal microbiota leading in predisposed individuals to development of B- and T-cell clones involved in the producing of autoantibodies. They recognize either Fc portion of normal immunoglobuline molecules and rheumatoid factor (RF) or they recognize citrullinated proteins (anti-citrullinated protein antibodies, ACPAs, or cyclic citrullinated peptides or CCP antibodies) formed by post-translational modification of amino acid arginine to citrulline. Produced autoantibodies could also recognize mutated citrullinated vimentin (MCV), and carbamylated proteins (CarP) formed by post-translational modification of the amino acid lysine to homocitrulline. In this scenario, after long period of preclinical RA, inflammation is relocated from mucosal tissues to joints. This process probably involves immune complexes formation and their joint deposition, sharing antigenic determinants between sites of autoimmunity initiation and the joints, epitope spreading leading to the generation of autoimmunity directed to joint, and memory T and B cells. During relocation from mucosal tissues to joints, changes in autoantibodies isotype, avidity, and glycosylation, and epitope spreading should take place in response to as yet unknown stimuli. Joint synovial membrane-deposition of auto-antibodies and immune complexes trigger local inflammation by several mechanisms including (a) complement activation, (b) probably also direct interaction of autoantibodies with Fc receptors on innate immunity cells (MΦ, DC), (c) stress/inflammation-induced release of endogenous DAMP, (d) successive activation of innate immunity cells (similarly to those described in TJA loosening above), and (e) immigration and activation of T cells (Th1). All those stimuli lead to predominance of osteoclastogenic cytokines involved in the differentiation of bone marrow GM-CFU precursors to fully mature osteoclasts (M-CSF, RANKL, IL-1β, TNF-α) or M1 macrophages (IFN-γ, type 1 IFNs, TNF-α). In RA, activated synovial fibroblasts (AFs) and T cells are the major source of RANKL contributing thus to bone resorption. Th1 cells further support this by inflammatory activation of fibroblasts through TNF-α. On the other hand, osteoclast-suppressive, osteoblastogenic cytokines (IL-4, IL-6, IL-10, TGF-β, IL-1Ra, OPG) released by Th2, M2 macrophages, physiologically activated resident fibroblasts, and Treg cells are suppressed (for simplicity, not shown in the picture). One of prominent regulatory immune cells, Treg, was reported to be deficient in RA synovium. Some negative feedback during inflammation-activated bone resorption represents IFN-γ and type 1 IFNs produced predominantly by MΦ, DC, and fibroblasts. They inhibit the RANKL signaling in osteoclast. One of crucial regulator of bone formation and remodeling represent wingless-type MMTV integration site family (Wnt)/β-catenin signaling pathway. Wnt ligands are soluble intercellular signaling molecules involved in embryogenesis. Wnt ligands enhance osteoblast differentiation and activity and they upregulate OPG. Wnt ligands (here, Wnt5a and Wnt3a) interact either with canonical receptor complex consisting of frizzled-related protein (FRP) and low-density lipoprotein-related receptor LRP5/6 or with non-canonical single transmembrane receptor tyrosine kinase-like orphan receptor (Ror)1/2. On binding to canonical receptor, Wnt3a activates whereas Wnt5a inhibits osteoblasts. Furthermore, binding of Wnt5a to Ror2 upregulates the expression of the receptor for RANKL on osteoclast precursors. Therefore, Wnt5a promotes bone resorption and inhibits the bone remodeling. RA synovial activated fibroblasts (AFs) produce substantial amount of Wnt5a as well as inhibitors of the Wnt pathway: Dickkopf Wnt signaling pathway inhibitor (DKK)-1, DKK-2, DKK-3, secreted frizzled-related proteins (SFRP)2, and SFRP4 impairing osteoblast functions at sites of joint erosions, situation typical for RA.
